microRNA: mmu-miR-106a-5p (part 1 of 2)
Species: Mus musculus
Database: DIANA-TarBase

Targets supported by HITS-CLIP (6253):
St3gal4, Slc4a1ap, Scarb2, Bcl10, Prune2, Ncoa3, Golm2, Kctd18, Dkc1, Zkscan1, Kdm1b, Anxa1, Ndufa9, Bicra, Ammecr1l, Cyfip1, Zfp703, Qpctl, Spred1, Inppl1, Strn, Hsd17b7, Laptm5, Evi5, F2r,
Kars1, Ssbp2, Zkscan8, 1110002E22Rik, Ndufv1, Pitx2, Rpa2, Ncln, L3mbtl3, Nup210, Idi1, Suox, Ppil3, Parp4, Otub1, Cep83, Surf1, Siae, Purg, M6pr, Ifih1, Cops4, Aff4, Retreg3, Paqr4,
Trmt10b, St3gal5, Hexim1, Eea1, Ak2, Cebpd, Igf2r, H2ac11, Bzw1, Cd6, Wdr7, Ercc6, Rmdn1, Snrpb, Bcat1, Tkt, Txlna, Bod1, Anapc7, Ech1, Cenpw, Ccdc167, Ltn1, Abcf2, Fermt2,
Gramd4, Ankrd40, Anapc2, Rock1, Cdsn, Zswim8, Taf1a, Has2, Rbm12b2, Csnk1g1, Sik2, Thumpd3, Zfp354c, Gosr2, Cab39l, Gtf2h2, Mcm7, Scyl1, Atp8b4, Dhrs11, Snx8, Nrros, Ldha, Tnpo1, Glcci1,
Ipo4, Cxxc1, Asah2, Nfkbiz, 4930453N24Rik, Anln, Nfatc3, Nipal3, Kat14, Hs1bp3, Myof, Cct7, Ddr2, Plod2, Brinp3, Zfp87, Cdc34, Vdac2, Gucy1a1, Fam91a1, Iba57, Rgs1, Smc4, Cblb, Cdc37,
Rab33b, Rfk, Ptpn2, Eif4ebp2, Coasy, Pla2g6, Klhl30, Pdcd10, Hdac7, Dph6, Tax1bp1, Zfp748, E2f1, Kcnn3, Ntan1, Dennd4a, Mink1, Gtf2h5, Nbeal1, Ddx17, Krit1, Lonrf1, Zc3h6, Stx16, Cic,
Slc4a7, Stil, Il6st, Apex1, Cyth3, Zfp871, Rgs12, Pttg1ip, Dnajc5, Bbc3, Acat2, Aco2, AI837181, Pwwp3b, Mbnl1, Rnf138, Tpm4, Nsd3, Nemp1, Atp2b1, 1810030O07Rik, Rassf8, Sumo1, Otud4, Gga3,
Nckap1, Heatr1, Prkacb, Lfng, Naa15, Pim1, Bola3, Nsg2, Champ1, Tbc1d30, Pfkm, Bax, Fzd3, Cnot7, Dcp1b, Kbtbd7, Rab35, Med12, Ranbp3, Spg11, Ccnd2, Ccnj, Cd82, Pola1, Hmmr,
Rpa1, H3c11, Nufip1, Ogdh, Fyttd1, Ilf3, Rap2c, Klhl5, Pecam1, Oas3, Rchy1, Szt2, Edn1, Seh1l, Zfp780b, Bbx, Ago1, Slc37a4, Sri, Metap2, Gpr146, Cd3e, Sdhd, Sh2b3, Il6ra,
Lgals8, Slc35e2, Pdcd7, Ntn4, Cpeb2, Cdk14, Cyfip2, Cpne1, Hspb2, Arcn1, Srsf2, Tmcc1, Reps1, Clptm1l, Ugdh, Ttc4, Arhgap28, Cep170b, Srr, Btg1, Gys1, Srek1, Bmpr2, Cd3g, Tspan5,
Colec12, Kdm8, Nid1, Rangap1, Lgals7, Ctdspl, Trmt2b, Desi1, Hmox2, Tmem168, Cc2d1b, Tcf12, Vezt, Slc25a40, Stc1, Tnfaip8l2, Phf3, Acap3, Znrf1, Id3, Tmco1, Stat2, Zfand6, Oxct1, Ywhaz,
Slc4a2, Ccdc18, Psmf1, Dennd4c, Pou2f1, Alkbh8, BC029722, Casd1, Fbln2, Marcks, Usp13, Cnot4, Rgs16, Rock2, Med13l, Hira, Acvr1b, Arhgef6, Dusp2, Ube2d3, Ppp1r12a, Virma, Ubap2, Ank2, Mafa,
Mmp2, Fam43a, Dap3, Chlsn, Utp25, Pfn1, Phf5a, Shprh, Dusp16, Hectd2, Fam32a, Rufy2, Lcorl, Rad54b, Babam1, Reep3, Bacc1, Zfp397, Ss18l1, Vps13c, Cdk4, Zfat, Sirt7, Bcr, Gzf1,
Pkmyt1, Zfp69, Ap1s1, Plekhm3, Ppp3ca, Epb41l5, Ppp1r9b, Pask, Pkp4, Zfp729b, Ndufa5, Timp1, Camta2, Mettl8, Cab39, Ldlr, Per3, Mtss2, Eno3, Srfbp1, Sytl2, Adgrg6, Dvl1, Ckap4, Pcgf3,
Supt20, Nelfb, Cox10, Cbl, Ensa, Zfp367, Chd9, Plagl1, Aprt, Lsm14b, Kcnn4, Mppe1, Tmem175, Arf1, Iars1, Vbp1, Dip2c, Tpst2, Cdc42se1, Orai1, Dnajb4, Pcgf2, H2bc11, Tmx3, Trim8,
Top1, Hspa5, Smap1, Auh, Nek1, Atrnl1, Oxsm, Zfp597, Galnt12, Fubp1, Tbc1d15, Rdh10, Slf1, Rad51c, Sanbr, Hspa2, Surf4, Kmt5a, Numa1, Tbc1d10b, Samtor, Zmynd11, Ccar1, Mfsd11, Als2,
Epb41l2, Znrf3, AI464131, Rap1gds1, Vangl2, Myo10, Tor1aip2, Bub1, Abcg3, Atp6v1d, Fyb1, Rac2, Psme3, Polr2h, Nlgn2, Ndufa1, Csnk1a1, Tsc22d1, Gopc, Sec22c, Usp24, Zmym4, Usp54, Cryab, Slc16a6,
Hdgfl3, Fmnl3, Lins1, Senp7, Mlh1, Dip2a, Alg9, Rab18, Fndc5, Syne1, Cenpt, Nr2f6, Arf6, Bace1, Polr3b, Tma7, Gbp5, Stxbp3, Ranbp10, Megf8, Tomm40l, Nabp1, Fbn1, Ldb1, Abca3,
Pfkfb3, Socs5, Hmga2, Hnrnpl, Naa50, Socs3, Itm2c, Col12a1, Atad2, Spry1, Ormdl2, Zfp322a, Fads3, Pign, Mfap5, Myom1, Itk, Tet1, Gskip, Fzd1, Atp2a3, Zmpste24, Kif2a, Sec11a, Atp1b3,
Sars1, Mpzl2, Nudt18, Fndc3b, Ak3, Ptdss2, Fasl, Sf3b6, Il21, Glyr1, Yod1, Heatr5a, Zfp36l2, Mrpl13, Fbxo21, App, 1700066M21Rik, Tgfb2, Sf3b3, Nol11, Atp6ap1, Helb, Cacng1, Pskh1, Entpd7,
Tox4, Acadsb, Utp20, Erich1, Zfp65, Cntnap1, Blnk, Nfxl1, Purb, Tmem268, Slc16a2, Luzp1, Mief1, Rab11a, Exosc4, Raver1, Mrpl33, Fbxo33, Plp2rt, Kat6b, Alg8, Lbr, Akt3, Ryr1, Cyb5b,
Sspn, Pi4k2b, Hps3, Dars1, Nek2, Dnm2, Laptm4a, Stip1, Rrn3, Dipk1a, Klhl22, Fastk, Pfas, Ccn2, Sumf1, Ltbr, Rab21, Xpo1, Myl9, Polr3e, Taf1b, Flnc, Rragd, Aaas, Cyb561a3,
Tgfb3, Dcbld2, Slc26a10, Herc2, Zmym1, Trip11, Clta, Kif21a, Cox8a, Dmxl2, Usp9x, Cramp1, Chmp1b2, Faim, Map2k4, Zcchc4, Larp4b, Trp53, Tmem161b, Slc9a1, Nln, Zfp458, Cops3, Tmtc2, Mapre1,
Mrs2, Psmc1, Gpkow, Ncoa1, Tacc3, Papola, Dstyk, Egr1, Fbxo45, Ranbp9, Cwc15, Mcm3, Mrps6, Sbno1, Man1a, Gmfb, Spry2, Apbb3, Slc8b1, Kdm7a, Zfp326, R3hdm2, Kirrel1, Fitm2, Gnao1,
Atad2b, Otud7b, Bcl2, Sugt1, Stimate, Spint2, Puf60, Iws1, Selenbp1, Cbfa2t2, Ndufaf6, Cotl1, Eif3b, Actn2, Ccpg1, Lefty1, Cd200, Cnot12, Lime1, Leng1, Sec23a, Bcl2a1b, Ccm2, Phc2, Nemp2,
Ralgapa1, Trp53bp2, Supt7l, Smad6, Ndel1, H1f2, Tardbp, Kctd12b, Hoxa7, Cad, Bbip1, Zfp213, Hipk2, Tmeff1, Cep41, Slc31a1, Ralgps2, AU040320, B3gnt2, Frs2, Irak1, Ppm1f, Nlrc5, Dcun1d2, Gon4l,
Lars2, Hsd17b12, Tnks, Tmem87a, Cltc, Rab11fip3, Dipk2a, Tnpo3, Atp2c1, Cd151, Trrap, Ociad1, C1qtnf3, Il17ra, Ocrl, Musk, Psma2, Sertad1, Ctcf, Eloa, Timm8b, Zfp60, Herc4, Glmn, Lamb2,
Hnrnpr, Plagl2, Mtmr9, Sf1, Zfp961, Zfp281, Vwa8, Harbi1, Pdp1, Aif1l, Ptk2b, Vasp, Cstf3, Rab7, Hcfc1, Pxdn, Ino80d, Bckdk, Naa60, Ddhd2, Sgcb, Zfp729a, Lbh, Ppt2, Rnpep,
Tent2, Myb, Phf2, Gpatch8, Scyl2, Fam135a, Fbxo38, Ripor2, Med28, Ifi47, Zfp386, Srp72, Tmem258, Slc30a4, Cntln, Rad21, Cdk13, Bcl2l1, Cdc25b, Dapk3, Rbm15b, Akirin1, Lipa, Grap2, Dusp4,
Kidins220, Psmd5, Iqcb1, Gatm, Fads1, Copz1, Luc7l3, Zfp954, Zfp738, Brdt, Zfp449, Cep162, Phf10, Pabir2, Tmem183a, Pigq, Mtch2, Snai2, Adamts4, Sash1, Adap1, Grcc10, Ranbp6, Palb2, Sh3kbp1,
Eps15l1, Entr1, Lrif1, Gga2, Ppwd1, Plekhg5, Parp10, Col6a3, Afg2a, Kat8, Tubgcp6, Pdlim3, Sipa1l1, 4930503L19Rik, Actr8, Cand2, Smu1, Fahd1, 2310022B05Rik, Rai14, Osbpl8, Aebp1, Arap1, Proser2, Nup205,
Phf12, Slc9a6, Pik3r4, Khdc4, Icos, Cfl1, Tm9sf1, Cstb, Smdt1, Orai3, Imp4, Ptpn9, Trim21, Fbrs, Zfp677, Tent5c, Zfp512, Uggt1, Pdk2, Hspg2, Hr, Txndc17, Akap7, Tmem181a, Vma21,
Clcn3, Pmpca, Paip1, Setd1b, Isca1, Nit2, Mical3, Naa40, Net1, Gbp7, Yju2b, Reep5, Cog6, Neurl4, Srsf1, Aip, Ptprf, Alg11, Ldlrap1, Lifr, Lrrc17, Cr1l, Slc39a4, Ezh1, Slc39a9,
Hycc1, Txnl1, Dazap2, Pum1, Pdhb, Unc119b, Prkdc, Litaf, Sbf1, Sin3a, Rcbtb1, Htt, Pcf11, Ubap1, Derl1, Tgfbr1, Arpc4, Fhip1a, Atf7ip, 9930012K11Rik, Cd38, Ercc6l, Pak1ip1, Ece1, Stk4,
Echdc1, Il4ra, Nfix, Snai1, Clpb, Ippk, Cenpe, Pdcd11, Slc16a10, Smarcd1, Map4, Dmxl1, Rnf139, Obscn, Ralgapa2, Bri3bp, Vps26c, Slfn1, Usp47, Xirp2, Trabd2b, Capn7, Chrm4, L3mbtl2, Intu,
Dapk1, Olfm1, Cdk19, Irs2, Niban2, Itpkb, Bcar1, Fuca1, Sec24d, Ptgir, Izumo1r, Tsn, Cisd2, Sun2, Mosmo, Lancl1, R3hdm1, Ankfy1, Pgd, Rps6ka1, Ndufaf4, Sec24a, Rack1, Wwc2, Sgk3,
Cpsf2, Zhx1, Trappc4, Lamtor3, Rhbdf2, Ssu72, Nbas, Tbc1d22b, Dlg5, Tmem163, Cdkal1, H3c8, Birc2, Wdr45, Mgat5, Rfc3, Pgm2, Rpn1, Ginm1, Lcmt2, Rnasel, Manbal, Mrpl32, Susd3, Adamts2,
Sf3b4, Spata13, Rhoq, N4bp1, Ptgfrn, Dnajc1, Rnf19a, Tnni1, Glis2, Prorsd1, Phc3, Tank, Pnpla2, Ly6a, Ndufc2, Zfp157, Decr2, Atraid, Gnpda2, Arap2, Slc43a2, Midn, Sf3b1, Parvg, Gpi1,
Dhx36, Nploc4, Nudt16, Il15ra, Prdx3, Trir, Foxf2, Cd34, Btbd10, Pxdc1, Dennd1b, Pdia4, Wdr5, Eif5b, Zfp280c, Kctd5, Vps39, Cyth4, Tbk1, Ctbp1, Ppp1r3e, Fto, Usp25, Adck1, Clspn,
Ints12, Nfyb, Ctss, Hspa4, Slc25a10, Map3k7, Rest, Snx16, Efl1, Armcx2, Sfpq, Dhx57, Ncapd3, Ston2, Ebpl, Rnf169, Nisch, Suco, Zfp207, Sptlc2, Supt4a, Caml, Slc25a4, C2cd5, Rps6kb1,
Mknk2, Pou2f2, Zfp874b, Ern1, Gen1, Zdhhc1, Lcp2, Mblac2, Slc38a9, Nol8, Kdm1a, Slfn2, Pax7, Usp53, Gpr137b, Ect2, Ctdsp2, Gcfc2, Naa25, Clk1, Slc52a2, Zfp513, Slc41a1, Mylk, Tfap4,
Rab6b, Iars2, Nckap1l, Rxylt1, Rnf130, Btaf1, Grb2, Slc25a3, Actr3, Hoxc10, Irag2, Zfp148, Spart, Eed, Aatf, Mtrex, Aifm1, Zbtb1, Thbs2, Atp5f1e, Tasor, Dcaf1, Zfp788, Casp1, Pik3cd,
Vps54, Vasn, Cd37, Slc35b4, Macroh2a1, Apool, Sat1, Nme4, Tbpl1, Cnbp, Zwint, Sec22a, Tnfrsf1b, Faf2, Prkce, Bard1, Nfe2l1, Ppard, Nlrc3, Ltap1, Ndrg4, Sesn2, Gan, Mafk, Zmym5,
Arrb1, Mtmr2, Zfp472, Prps2, Zbtb44, Adam1a, Lrrc8b, Srgap3, Hif3a, Dctn5, Gse1, Angel2, 4833439L19Rik, Ereg, Arf3, B4galt5, Kmt5b, Ndufb9, Csnk2a1, Dnajc18, Dad1, Atxn7l3, Tcea1, Zfp655, Sorl1,
Cpe, Vps26a, Hcls1, Ptpn7, Cdt1, Emc3, Dennd11, Mras, Mbd2, Pigx, Relch, Tmem154, Flnb, Spty2d1, Qars1, Cav1, Ttn, Plk3, Ago4, Chka, Thg1l, Dnajc16, Kpna6, Bmf, Edem3,
Tbc1d24, Chtf8, Tmcc3, Usp22, Prrc2b, Plekha1, Egr3, Dazap1, Ppm1d, Ids, Qrich1, Taf5, Snapc1, Zfp664, Pacs1, Zbtb18, Mxd4, Themis, Zfp217, Plk2, Map4k3, Ppil4, Snx30, Aldh2, mt-Nd4,
Skap1, Ttc39b, Uevld, Psma5, Dhx40, Smug1, Col4a1, Glud1, Poglut1, Shld1, Mthfd2, Atg12, Mcm3ap, Kansl1, Rnh1, Prpf38a, Zfp827, Rbm18, Ca12, Sap130, Rasgef1a, Mrpl34, Ankra2, Mns1, Rbm4,
G3bp2, Rdm1, Afap1l2, Lsm3, Lrrcc1, Mgat3, Arpp19, Jam2, Ube2a, Samd4b, Ets1, Ivns1abp, Hdac5, Scamp2, Lyst, Gatd3a, Zfp777, Jarid2, Rgp1, Cdk5r1, Tacc2, Twnk, Arrdc3, Pmaip1, Bptf,
Klf5, Bub1b, Smarcc1, Stat5b, Ext1, Cercam, Polr3k, Gcc2, Srebf1, Flot2, Bdp1, Bnc2, E2f5, Zc3h14, Myo6, Hmgb2, Kdsr, Med14, Itgal, Ptprm, Spring1, Zhx2, Ddx3x, Zfp120, Ide,
Rbm25, Dgkz, Sec61b, Haspin, Psmd9, Zfp106, Ddx39a, Dcaf13, Rps3, Hipk3, Tceanc, Ehbp1, Pigu, Stt3b, Tns1, Wdr3, Zranb2, Pnma8b, Tor1b, Plk4, Tacc1, Cstf1, Srpra, Brk1, Cox20,
Lpcat1, Kmt2d, Zfp617, Bag6, Zswim4, Jag1, Cspp1, Csnk2b, Vamp3, Pip5k1c, Septin2, Rlf, Rad17, Lig1, Chic1, Zbtb9, Hoxa10, Ufsp2, Srd5a3, Samd4, Prrc2a, Paip2, Fpgt, Diablo, Casp3,
Slc27a4, Srsf11, Cd28, Plekho2, Tspan13, Zfand3, Pak3, Arid1b, Prkch, Calcrl, 2410004B18Rik, Ndfip2, Tpm1, Pde4d, Cers5, Tkfc, Chordc1, Kat6a, Agfg2, Rmp24, Ptpn11, Serpinb6a, Nup88, Got1, Arl6ip6,
Zfp365, Synrg, Vps11, Cep290, Csnk1d, Ndst1, Itprip, Creb3l2, Mtcl2, Nop16, Snx25, Chst2, Nceh1, Isoc1, Snn, Ttc14, Mettl6, Mrps10, Slc3a2, Ipo7, 0610030E20Rik, Rif1, Tut4, Nom1, Pkn2,
Micu1, Ssh1, Actr10, Sf3a3, Cd83, Ccdc88c, Lactb2, Kctd12, Ptk2, Hnrnpul2, Rrs1, Pgk1, Slc33a1, Gtf2ird1, Coa4, Rps5, Nans, Mia3, Leo1, Zfp384, Srebf2, Haus3, Yeats2, Ung, Etv3,
Gmpr2, Eya4, Npepps, Armh3, Dock9, Rc3h1, Gm49394, Srbd1, Uba1, Snx33, Dicer1, 1110059E24Rik, Otud1, Bmp4, Ezr, Trim37, Cenpa, Cflar, Stxbp5, Mapkapk2, Vrk1, Itpr2, Itpr1, Fn1, Atxn1l,
Dcaf5, Mdm4, Cul1, Tsc2, Adamts1, Cyb5r3, Ahnak2, Ncor1, Cbx2, Sqstm1, Gabpb1, Uba3, Adam19, Tmem45a, Abcg1, Gabbr1, Kbtbd2, Taf13, Mak16, Chic2, Arid4b, Ro60, Eif3k, Aagab, Mapk6,
Gpr183, Sigmar1, Wipi2, Slc35d1, Serbp1, Fkbp3, Traf2, Sec23ip, Pitrm1, Faap20, Rnf150, Mrps24, Chm, Twsg1, Thop1, Zcchc14, Gatad2b, Tnpo2, Rnf122, Itgb8, Mtpn, Hgf, Sp2, Ugcg, Tsnax,
Ttc7b, Abca2, Dcun1d1, Ccne2, Mapda, Ccn4, Tbc1d5, Lnx2, Ankhd1, Lpcat3, Nae1, Rnf13, Akap17b, Cetn2, Zng1, Ttpal, Med8, Bop1, Zbtb43, Nav2, Fancc, Kbtbd6, Tmem131, F2rl2, Fam107b,
Rap2b, Plpp3, Numb, Pknox1, Polr1d, Tmem97, Psmc2, Nudt4, Lrrc58, Ldb3, Klhl6, Enah, Slk, Gja1, Il17rd, Klhl12, Atf1, Casp6, Dync1i2, Lmbrd2, Cpsf3, Nr1d1, Zfp568, Slbp, Zfp169,
Selenoh, Tnik, Dusp7, Dlx3, Smpdl3b, Gm6993, Gtf3c3, Glipr1, Cluh, Tcaim, Ikbip, Fgfr1op2, Pink1, Lancl2, Pcbp1, Ssh2, Idh3b, Bmper, Tsg101, Nelfa, Abracl, Frmd4a, Tmem135, Irgm2, Gnaq,
Pdap1, Paics, Xrcc2, Tmed5, Epb41, Cdk2, Cmas, Stk24, Strn3, Ttc9, Lrrc32, Ank, Efcab14, Mdh2, Kmt2a, Srek1ip1, Tbl1x, Csf1, Dnajc8, Det1, Sik1, Pdcd6ip, Ist1, Yap1, Dhx35,
Rmnd5a, Csk, Mettl16, Elp5, Ctsd, Gfod1, Cxcr4, Abcd1, Tpr, Cyb5r1, Xpnpep1, Rp2, Smim7, Selenon, Exoc1, Trp53bp1, Smc6, Gpc1, Ift70b, Coq9, Wdr89, Mbd1, Ammecr1, Rnf114, Trmt5,
Appl1, Akap1, Rgcc, Opa1, Sympk, Slc25a42, Anp32b, Ankrd44, Ddx5, Kti12, Jdp2, Pard6b, Lag3, Slc72a1, Rab11fip1, Cybc1, Chrng, Baz2b, Dbn1, Ndufs1, Chek2, Akt1, Zdhhc8, Map2k1, Haus2,
Msi2, Scamp1, Senp1, Vat1, Rnf2, Rps6ka4, Mrpl19, Uty, Fam219b, Gm20716, Acbd5, Rab22a, Cnep1r1, Snx4, Brwd3, Rmnd5b, Myo19, Cdca4, Retreg2, Mau2, Cdc27, Actr1a, Zscan29, Exosc5, Dusp9,
Dusp5, Dcaf6, Pias1, Marchf6, Poll, Tmem147, Uxs1, Thada, Tpp1, Orc5, Ppp1r11, Akna, H2bc8, Ehhadh, Maml2, Ndrg3, Smim14, Pdcd5, Ccdc174, Rnf167, Crybg3, Slc43a3, Setd5, Cbr4, Tceal8,
Padi2, Snx7, Mbtps1, Mylk4, Isyna1, Eif2ak2, Chsy1, Arpc2, Zswim3, Utp14b, Cwc25, Rhof, Eif4a1, Adk, Hk1, Acox1, Pcm1, Elp1, Rsrc2, Cgrrf1, Erg28, Zcchc24, Irf2bpl, Ube2q1, Drosha,
Phf1, Ttc3, Mtf2, Emc2, Bet1, Inpp5b, Nup160, Foxk1, Lias, Mtm1, Cd69, Esf1, Dnttip2, Zfp91, Med26, Zfp119a, Mis12, Vezf1, Dmrta2, Ankrd12, Sh3bgrl2, Met, Epha2, Pdia6, Eif4g1,
Hnrnph2, Parp1, Uba2, Lrrc42, Col1a1, Zbtb45, Mapk9, Ccsap, Atf4, Tmem214, Foxp1, Rinl, Ppfia1, Pter, Bhlhe40, Sdc2, Mdp1, Becn1, Nono, Ajuba, Cnst, Uqcrc1, Pum2, Nfya, Plcb3,
Prkci, Asph, Cpsf1, Dnmt3a, Crem, Alg2, Zfp445, Dgkh, Tnfaip3, Plekhm2, Rundc1, Rbbp9, Cdc73, Psma7, Myom2, Cpeb1, Itga5, Ptar1, Ndrg2, Vps29, Degs1, Fhip2a, Apbb1ip, Lmbrd1, Tlcd1,
Tead1, Tra2a, Cdc25a, Asap1, Septin9, Rbsn, Ubr2, Ykt6, St3gal1, Tmem170b, Atosb, Dclk2, Scrn3, Hk2, Dcp2, Cdkn1a, Sptbn1, Herpud1, Wdr1, Zfp518a, Far1, Tmem9b, Pde2a, Sfr1, Ip6k1,
Hspa9, Tns3, Medag, Spcs2, Hmox1, Phldb2, Prdm1, Maf1, Mphosph8, Tomm70a, Tor3a, P4ha2, Alg5, Kctd10, Usp7, Rpusd4, Garin3, Vps4b, Cish, Arpp21, Mettl21a, Phf21a, Adam17, Tnrc6c, Stam2,
Bmpr1a, Hnrnpul1, Gaa, Pi4kb, Klk10, Slco4a1, Cmtm6, Metrnl, Stau1, 4833420G17Rik, Get4, Vhl, Inpp5d, Lpar1, Ppp1r7, Slc16a1, Kifbp, Magt1, Macir, Smim10l2a, Sc5d, Arid4a, Lpar6, Cdkn1b, Tmem109,
6030458C11Rik, Rabep1, Uqcc1, Arhgef10, Vps53, Esyt1, Atosa, Ifngr1, Xpot, Ciao1, Mkrn1, Arid2, 2310033P09Rik, Spin1, Fbxo25, Chst3, Cpt1a, Map3k5, Kif26b, Gigyf1, Polr2m, Ttc8, Hsd17b4, Zpr1, Golgb1,
Cldn4, Lonp1, Msl3l2, Mknk1, Ube2q2, Ciao2a, Dync1li2, Cdca8, Tm9sf2, Lrpap1, Adora2b, Synj2, Gzma, Selenof, Ap3b1, Tmem167, Epb42, Coq10b, Nasp, Slc1a5, Samm50, Slc37a3, Scaf4, Dock2, Jak2,
Stk10, Eny2, Sh3pxd2b, Kbtbd8, Fam78a, Socs7, Slc45a4, Tmpo, Xpr1, Zfp800, Dcp1a, Sass6, Ralb, Slc61a1, Tbx18, Tsc22d3, Cox19, Zfp36, Coro1a, Akap6, Osbpl3, Zfp706, Col6a2, Ccnd1, Fam149b,
Atg3, Asap2, Arl6ip5, Adnp, Pip4k2a, Pgm1, Epb41l4b, Crot, Pdha1, Lrp4, Polm, Ccnh, Hemk1, Tbc1d31, Sptan1, Pdcd4, Phf20, Gpr161, Zbtb21, P2ry10b, Prc1, Vps13d, Zmym2, Nhs, Fubp3,
Golga3, Cep128, Ypel3, Aim2, Riok3, Trappc13, Gmeb1, Kctd20, Nudt5, Nfrkb, Traf3ip2, Aftph, Yipf5, Plcl1, Arl4c, Fbxo32, Gna13, Elf1, Dstn, Parvb, Gls2, Prps1l3, Ppp1r10, Fam162a, Abhd4,
Cops2, Mars2, Tmem230, Gspt1, Nr5a2, Rpl37, Plxna3, Slirp, Rab1a, Tnfsf14, Zbtb39, Mob1b, Htatsf1, Commd10, Snx12, Cibar1, Ccng1, Gtf3c4, Leprotl1, Kdm5c, Vta1, Zswim6, Dpy30, Pafah1b2, BC052040,
Mat2b, Tprg1l, Txndc12, Wdr44, Atf6, Strap, Nbr1, Ccnl2, Syncrip, Pvr, Zc3h7b, Lrpprc, Fbxo8, Aig1, Rtn4, Snf8, Ncbp1, Ift57, Mmp14, Dguok, Aff1, Il10ra, Fth1, Acadl, Shc4,
Sppl2a, Mllt11, Rbm15, Med23, Tmem65, Pigk, Penk, Zbtb38, Ccr5, Prps1, Herpud2, Ogfrl1, Steap2, Tmem209, Avl9, Crebl2, Hnrnpm, Uqcrc2, B4galt6, Uqcr10, Casp8ap2, P2ry10, Crk, Txndc9, Urb2,
Ndufb2, Tars1, Slc20a1, Ngly1, Pomgnt1, Zfp52, Mcmbp, B3galnt2, Map3k14, Sacs, Epm2a, Dnajc21, Mast2, Tcp11l2, Cog1, Pltp, Wsb1, Hsdl2, Acot9, Rbbp5, Pan3, Psmb9, Pten, Ptger4, Sh3gl3,
Skp1, Ndufv2, Pgm3, Rassf3, Mtmr12, Eya3, Ppp2cb, Tmem126b, Cpeb4, Srp68, Tpp2, Wrn, Oip5, Saysd1, Map4k4, Traf7, Nosip, Meaf6, Mid1ip1, Amer1, Slc9a9, Emg1, Zfx, Yes1, Haus1,
Slx1b, Trpm7, Mysm1, Cabin1, Fmo1, Myog, Cd2ap, Gfm2, Arid1a, Thoc2, Sema4f, Tmem165, Prrg1, Lhfpl2, Erbin, Adipor2, Gorab, Rel, Rev3l, Shcbp1, Mical2, Zhx3, Pak6, Retreg1, Bnip2,
Dgkd, Nap1l1, Celsr1, Exoc6b, Ipmk, Eps8, Lemd3, Cfl2, Mfap3l, Crls1, Fat1, Map3k1, Eif2s1, Tnfaip1, Plcb2, Micu2, Nifk, Tnnc1, Nrp2, Cul5, Heatr3, Ctdsp1, Prkar1a, Hexa, Tmf1,
Trap1, Septin6, Osbpl2, Prpf39, Nacc2, Anapc4, Pip4k2b, Lrig1, Bcl11b, Usf3, Tor1aip1, Ficd, Zfr, Yme1l1, Znhit1, Zfp26, Srcap, Tmem62, Mta3, Ssb, Tnfrsf26, Plaa, Zmat3, Gnai2, Ago3,
Pcnx3, Smoc2, H2ax, Il1r1, Arhgef18, Chst15, Inafm2, Man2c1, Eif4g2, Bambi, Lpar4, Pbx3, Pwwp3a, Vcan, Gramd1a, Zfp646, Rnf168, Pi4ka, Ccl7, Smc1a, Capn2, Hus1, Safb, Diaph1, Pura,
Son, Wasf2, Pcbp2, Paxip1, Sorbs3, Slc25a44, Spg21, Rabgap1, Gnl1, Amfr, Zfp292, Atp6v1a, Znrf2, Ipo11, Orc6, Ptgr3, Arglu1, 5031439G07Rik, Igbp1, Acer2, Grk2, Kdm3b, Gpm6b, Kpnb1, Prpf4,
Trappc3, Trim28, Unk, Ctnnb1, Arfgef2, Ccdc80, Tmem131l, Amot, Phactr4, Mtor, Brwd1, Trappc10, Nme1, Ccnt2, Elovl5, Mxi1, Rabac1, Ark2n, Pirb, Rabggtb, F2rl1, Tmem33, Slc46a3, Zbtb46, Ckap5,
Farsb, Dock8, Gstcd, Myo18a, Ubxn7, Snx9, Inpp5k, Cyp51, Ddx39b, Cul3, Golph3l, Ptk7, Cep350, Maoa, Ints15, Zfp607a, Higd1a, Fancf, Gprin3, Rab13, Nktr, Tada1, Des, Ttc9c, Dapp1,
Fam117b, Luc7l2, Klf7, Mtr, Chchd1, Pan2, Mbd6, Pmm2, Arl2bp, Atp6v0e, Zfp639, Tiparp, Zbtb20, Plekhh1, Mitf, Cnot2, Sh3d19, Gbp8, Sox9, Fam169b, Tuba1b, Rab12, Zbtb41, Eif2ak3, Mtbp,
Aspm, Lcmt1, Lrrfip1, Cd44, Qsox1, Rrm1, Trim35, Nhlrc3, Pcmtd1, Zup1, Tob2, Ckap2l, Alg13, Tasor2, Endod1, Maf, Camk2d, Zfp933, Slc40a1, Stag2, Cggbp1, Stk3, Was, Rhot1, Thbs1,
Afdn, Pcdh19, Klf3, Atad3a, Gask1a, Msn, Nsd1, Ctla4, Adsl, Dcun1d3, Usp4, Gpr63, Zfp516, Rtn3, Cavin3, Egfr, Zfp410, Usp6nl, Erp44, Mapk8, Timp3, Tlk2, Zbtb7b, Osgin2, Slc17a8,
Naa16, Mlxip, Slf2, Pnrc1, Gbe1, Tjp1, B4galt3, Acadvl, Efemp2, Ifnar2, Psmd4, Ddx60, Lmf2, Hs2st1, Topbp1, Pno1, Ppm1a, Qki, Ifrd2, Klf6, Zfp644, Cenpc1, Arhgap11a, Grn, Zfp346,
Prdx2, Saraf, Letmd1, Mapre2, Top2b, Elmod2, Myg1, Slc31a2, Itpr3, Chac1, Helz, Jrkl, Xrcc4, Ctr9, Zfp770, Etfa, Snx11, Zbtb7c, Cct8, Ap3m1, Imp3, Elavl1, Txn2, Blmh, Gorasp2,
Agl, Txndc11, Ahnak, Hnrnpc, Amz2, Senp6, Camsap1, Mdh1, Ube2d1, Fn3krp, Fkbp11, Slc11a2, Miso1, Mark3, Mbnl2, Patl1, Cdk12, Slc36a4, Birc6, Ubald2, Terf1, Nol7, Xab2, Casz1, Ankrd23,
Crtap, Nsun6, Yipf4, Lrp10, Lmtk2, Prpf6, Thoc3, Anxa5, Pmpcb, Rpl7l1, Cth, Rngtt, A130010J15Rik, Mfhas1, Dck, Foxj3, Tmem98, Klhl31, Smurf1, Ppp3cb, Yy1, Ccng2, Lta4h, Mrpl38, Clip4,
Acbd3, Dennd10, Hnrnpk, Prpf19, Cers4, Fasn, Bbs12, Tshz1, Mdm2, Klhl18, Jph2, C9orf72, Ermp1, Lipt1, Herc1, Atg13, Adamts6, B4galt1, Atg7, Pabpc1, Ppp1r12c, Lekr1, Snd1, Hyls1, Clcn5,
Capn15, Aldoa, Cct4, Galc, Numbl, Cpm, Arl4a, Pfkp, Pdlim5, Sox11, Pigg, Tnfrsf22, Tspan2, Lclat1, Cul4a, Cyp20a1, Mindy2, Alox5, Serp1, Scai, Nedd9, Alcam, Tut1, Ndufa10, Tspan32,
Rps6ka5, Esd, Exoc4, Syt11, Slc18a2, Atxn7, Mtnap1, Tox, Abi1, Larp1, Ppp1r14c, Rplp0, Tcta, Lgr4, Zfp54, Ccdc126, Dnhd1, Mpp1, Gid8, Ppp2r5d, Txnrd1, Pitpnb, Atp2b4, Mycbp, Trabd,
Pnn, Stard4, Mical1, Dvl3, Irak4, Nipsnap2, Uqcrh, Csde1, Txndc16, Amn1, Tet2, Rora, Aopep, Ergic2, Jpt1, Ptrh2, Zfp467, Ncam1, Mat2a, Ggt7, Ikzf3, Hdac6, Zc3h12d, Gcnt4, Ngrn,
Septin11, Rbms3, Syde1, Khsrp, Traf1, Slc6a6, Prr5, Fbln5, Lats1, Fbrsl1, D16Ertd472e, Gimap4, Fam168b, Rassf1, Fam13c, Mapk1ip1l, Ubap2l, Dock7, Mfsd1, Csrp2, mt-Nd5, Zfc3h1, Acsl3, Ccar2, Tep1,
Cdh8, Kif4, Crnkl1, Naxe, Fam199x, Uchl5, Basp1, Pcdhb17, Synpo, Mocs3, Vdac1, Zfp740, Zbtb4, Add1, Myod1, Tnfrsf1a, Ryk, Pcyt1a, Fech, Lrp8, Mfap3, Sntb2, Csrp3, Setx, Rrp1b,
Usp10, Rbm24, Uri1, Necap1, Prpf18, Cenpb, Lsm14a, Zfp407, Tmem64, Taf4, Asxl1, Abcc5, Lats2, Paf1, Alg10, Tfrc, Tcf20, Ampd3, Mob1a, Clock, Ell2, Ctsa, Stx12, Trim59, Rbm27,
Msrb3, Tmem68, Sema4b, Mmp15, St3gal6, Zbtb40, Tlk1, Grhpr, Slc38a10, Wdr48, Ubl4a, Chrnd, Gnptab, Hacd2, Ifrd1, Pcif1, D5Ertd579e, Chst14, Supt16, Rap1a, Rpl30, Fgd6, Epc1, Cog5, Igip,
Myh8, Chd1, Tmem259, Plxnb2, Ikbkg, Diaph3, Angptl2, Alkbh1, Uba5, Syap1, Zfp362, Armc1, Ctif, Slc49a3, Mcph1, Jade2, Dnajb1, Ephb3, Myo1g, Smurf2, Amd1, Msantd4, Exoc5, Vcpip1, Gpalpp1,
Prr14, Ankrd52, Mylpf, Il24, Rsl1d1, Dctn4, Zbtb24, Cope, Mettl28, Slc12a6, Gpr174, Junb, Smtnl2, Impact, Ppm1k, Ppp1r21, Atad5, Abhd10, Cox17, Tnfrsf21, Mtss1, Baz1a, Agbl5, Msh6, Rasl12,
Rbm34, Ca5b, Zfp317, Peg10, Ccdc127, Echs1, Ttll4, Knl1, Adgra2, Cdca2, Baz1b, Itm2a, Atg9a, Grk5, Crim1, Zfp715, Postn, Marchf7, Rnf141, Mob3c, Taf9b, Ubxn4, Prr15, Sp3, Ints13,
Ppp4c, Fgf13, Tulp3, Phospho2, Derpc, Pik3c3, Cars1, Coq2, Csrnp1, Hnrnpll, Galnt7, Serpine1, Babam2, Utp15, Coa5, Trp53inp2, Grpel1, Arl15, Ankrd13c, Ptpn5, Fam111a, Bltp1, Igdcc4, Tubb4b, Atp1a1,
Parg, Npm1, Slc25a26, Crabp2, Anxa3, Mindy3, Gm21985, Reln, Kyat1, AI987944, Utp23, Ogfr, Nfu1, Osbp, Cyp8b1, Ppa1, Fyn, Mto1, Sgpl1, Matn2, Ptpn4, Rfwd3, Zdhhc13, Rnf20, Map2k7,
Srrt, Ptprs, Sfmbt2, Ylpm1, Pitpna, Ube4b, Sptssa, Picalm, Cpeb3, Gnpat, Anp32a, St8sia1, Rapgef4, Pcgf5, Pogk, Pik3ap1, Blcap, Rrp1, Pdk1, Ndrg1, Cemip2, Rnft1, Sdccag8, Hnrnpd, Rpl9,
Zkscan3, Txnip, Man1a2, Osbpl11, Hadhb, Hsp90ab1, Prmt5, Fh1, Arhgap29, Ptch1, Tab2, Egr2, Insig2, Myo9a, Klhl15, Cd2bp2, Heg1, Srrm2, Atrip, Rps20, Fam161b, Adamtsl3, Rac1, Zdhhc6, Mllt6,
Mpeg1, Ephb4, Cog8, Npc1, Mfn1, Slc25a51, Hps5, Col4a5, Nxt2, Dynlt3, Pdpr, Wdr19, Rsbn1, Slain1, Ubxn2b, Susd6, Sec24b, Wfs1, Stk26, Mmadhc, Flrt2, Siah1a, Neb, Ypel2, Jade3,
Pafah1b1, Slc25a24, Xpo7, Thoc7, Zfp141, Chmp1a, Ankrd11, Hectd1, Ikzf1, Rc3h2, Zfp608, Mgll, Yif1b, Wdfy1, Ptges3, Fnbp4, Cd247, Tnnt3, Elmo1, Rpl37a, Stom, Dgcr8, Zzef1, Zcchc2, Raly,
Ncoa6, Dpy19l4, Coro2b, Pank2, Riok1, Sde2, Pole2, Fam120a, Sema4d, Pus1, Mcfd2, Psap, Soat1, Rsrp1, Dusp3, Naa35, Impa2, 6430571L13Rik, Drg1, Rab2b, Mcl1, Atp2a2, Prr13, Mtmr4, Map4k2,
Mrpl51, Larp4, Slc35d3, Mki67, Tnfaip8l1, Kifap3, Mapk14, Ptcd1, Tpra1, Eif4g3, St6gal1, Rbm5, Ly6e, Ptpn21, C1qbp, Irf9, Atg2a, Creb3, Plag1, Trim2, Men1, Myo9b, Celf1, Zfp36l1, Porcn,
Inpp4b, Stradb, Mrps21, Epb41l1, Rps6kb2, Ripk1, Dbr1, Tnfrsf13b, Mtfr1l, Pias2, Bag4, Dph5, Exoc2, Phip, Rsu1, Golm1, Myh1, Pglyrp2, Iffo1, Dlst, Racgap1, Rab11b, Itga4, Pitpnc1, Xpo4,
Svil, Pdlim7, Zbtb37, Terf2ip, Fbxl5, Bend5, Galnt3, Mfn2, Rbl2, Zfp119b, Zfp830, Angpt1, Jmjd1c, Ip6k2, Cox18, Aggf1, Adgrg1, Dnajb5, Bloc1s6, Hif1an, Tpcn1, Fancd2, Scrib, Zfp280b, Rnf185,
Cct2, Pds5b, Wapl, Rab11fip2, Snx13, Tab3, Chml, Raph1, Lrrc47, Igf1r, Zdhhc18, Kif3b, Natd1, Helz2, Ddx54, Fermt3, Trim23, Dyrk1b, Atg4c, Pdpk1, Sbf2, Bcl7a, Prkab2, Dgkg, Ap1s2,
Hsd17b11, Wdr33, Tbkbp1, Uhmk1, Nptn, Tmem184b, Enoph1, Ubp1, Tyk2, Cdc40, Rcor3, Slc7a6, Nipa2, Ksr1, Gmeb2, Pclaf, Socs1, Dbf4, Nf2, Gbp3, Clcc1, Cavin1, Ap2a2, Baz2a, Insig1,
Abraxas2, Prdm16, Ttc27, Tmem50b, Smarcd2, Wdr47, Dip2b, Cmklr1, Cebpz, Dyrk1a, Mta1, Zfp532, Tcirg1, Pde4b, Rnf217, Zfp592, Mrtfa, Sgcg, Nr4a3, Rnf213, Nid2, Msl3, Mov10, Gpr107, Dedd,
Ifi35, Npat, Desi2, Zzz3, Lpin2, Med15, Zeb2, Snx27, Med7, Serinc1, Myo1e, Pakap, Prkag2, Ubald1, Elk4, Ptdss1, Prepl, Kdm6b, Lca5, Fen1, Mecp2, Dhx32, Mrpl46, Eif3f, Azin1,
E130308A19Rik, Ilkap, Vcl, Gm20390, Spata1, Ube2z, Zfp959, Rb1cc1, Pigc, Zap70, Nub1, Pkd2, Ecm1, Gmps, Zfp772, Aff3, H3f3b, Zfp275, Trib2, Trappc11, Rps19bp1, Crebbp, Tent4b, Pros1, Ogn,
Myc, Lyset, Setd2, Apobec3, Gas2l3, Stk38, Lamp1, Dennd1c, Kpna2, Cfap36, Ednra, Cald1, Tmem59, Paip2b, Tasp1, Zfp747l1, Adgrl2, Hjurp, Maml3, Itgb3, Mms22l, Topors, Mpst, Ep400, Plekha5,
Manea, Klhl8, Swap70, Mprip, Klhl24, Fbxo3, Ascc2, Adar, Srgap2, Fmr1, Macf1, Cryzl1, Dcaf12, Ppp2r5c, Klhl20, Kat2b, Nrbp1, Decr1, Odf2l, Kdm2a, Snx3, Me2, Pdgfrl, Myh3, Gm45713,
Gnb5, Map2k2, Mrps30, Prdx5, Hat1, Nampt, Brd4, Bach2, Eeig1, Ralgapb, Zcchc8, Pdhx, Furin, Tbrg1, Acly, Tead3, Napepld, Zdhhc17, Nr2c1, Nrn1, Slc39a10, Dda1, Mrps22, Abhd13, Prpf40a
